MNXR108104: (R)-3-(4-hydroxyphenyl)lactate:NADP+ 2-oxidoreductase

Reaction: 3-(4-hydroxyphenyl)pyruvate (MNXM153) + H(+) (MNXM1) + NADPH (MNXM738702) = NADP(+) (MNXM5) + (2R)-2-hydroxy-3-(4-hydroxyphenyl)propanoate (MNXM988)
Mass and charge balanced.
EC numbers: 1.1.1.222 (Transferred entry: 1.1.1.110); 1.1.1.237 (hydroxyphenylpyruvate reductase)

The same reaction in each source database:
- KEGG R03339 ((R)-3-(4-hydroxyphenyl)lactate:NADP+ 2-oxidoreductase): (R)-3-(4-Hydroxyphenyl)lactate + NADP+ <=> 3-(4-Hydroxyphenyl)pyruvate + NADPH + H+
- Rhea 10776: (2R)-2-hydroxy-3-(4-hydroxyphenyl)propanoate + NADP(+) = 3-(4-hydroxyphenyl)pyruvate + NADPH + H(+)
- ModelSEED rxn02394 (4-Hydroxyphenyllactate:NADP+ oxidoreductase; R03338): NADP + HPL = NADPH + H+ + p-hydroxyphenylpyruvate
- ModelSEED rxn02395 ((R)-3-(4-hydroxyphenyl)lactate:NADP+ 2-oxidoreductase; (R)-3-(4-hydroxyphenyl)lactate:NAD(P)+ 2-oxidoreductase; (R)-4-hydroxyphenyllactate dehydrogenase; (R)-aromatic lactate dehydrogenase; D-hydrogenase, D-aryllactate; R03339): NADP + (R)-3-(4-Hydroxyphenyl)lactate = NADPH + H+ + p-hydroxyphenylpyruvate
